Organism: Pseudomonas aeruginosa PAO1
Location: Cytoplasmic
General function: metabolic process
Specific function: catalytic activity

Protein: conserved hypothetical protein (PA1677)